# O1a-O2a:*-C1a:C8y-C8y
KEGG reaction class RC00392 (atom-type changes at the reaction centre, the different atoms and the matched atoms)

Substrate-product pairs
- Catechol / o-Methoxyphenol
- Phenol / Anisole
- 4-Hydroxybenzoate / 4-Methoxybenzoate
- 3,4-Dihydroxybenzoate / Vanillate
- Caffeoyl-CoA / Feruloyl-CoA
- Quercetin / 3-O-Methylquercetin
- Ubiquinol / 3-Demethylubiquinol
- Sinapoyl-CoA / 5-Hydroxyferuloyl-CoA
- Sinapate / 5-Hydroxyferulic acid
- Naringenin / Isosakuranetin
- Naringenin / Sakuranetin
- L-Noradrenaline / L-Normetanephrine
- Coniferyl alcohol / Caffeyl alcohol
- 3-Hydroxyanthranilate / 3-Methoxyanthranilate
- Bergaptol / Bergapten
- Serotonin / 5-Methoxytryptamine
- L-Adrenaline / L-Metanephrine
- Biochanin A / Genistein
- Xanthotoxol / Xanthotoxin
- Formononetin / Daidzein
- Sterigmatocystin / 6-Demethylsterigmatocystin
- Sterigmatocystin / O-Methylsterigmatocystin
- N-Acetylserotonin / Melatonin
- Deacetylvindoline / 11-O-Demethyl-17-O-deacetylvindoline
- 3,4-Dihydroxyphenylacetate / Homovanillate
- Caffeate / Ferulate
- 3,7-Di-O-methylquercetin / 3-O-Methylquercetin
- 3,7-Di-O-methylquercetin / 3,7,4'-Tri-O-methylquercetin
- Gallate / 3-O-Methylgallate
- Questin / Emodin
- Acacetin / Apigenin
- Luteolin / Chrysoeriol
- Morphine / Codeine
- Licodione / 2'-O-Methyllicodione
- Puromycin / O-Demethylpuromycin
- Columbamine / Palmatine
- Isoorientin / Isoscoparine
- 2-Iodophenol / 2-Iodophenol methyl ether
- Daunorubicin / Carminomycin
- (S)-Reticuline / 3'-Hydroxy-N-methyl-(S)-coclaurine
- (S)-Reticuline / Laudanine
- (S)-Reticuline / (S)-Laudanine
- (S)-Scoulerine / Isocorypalmine
- Isopimpinellin / 5-Hydroxyxanthotoxin
- Sinapyl alcohol / 5-Hydroxyconiferyl alcohol
- 6-Hydroxymellein / 6-Methoxymellein
- Xanthurenic acid / 8-Methoxykynurenate
- 2,4-Dinitrophenol / 2,4-Dinitroanisole
- Coniferyl aldehyde / Caffeic aldehyde
- Tetrahydropalmatine / Isocorypalmine
- (S)-Norlaudanosoline / (S)-6-O-Methylnorlaudanosoline
- 4'-Methoxyisoflavone / 4'-Hydroxyisoflavone
- Resveratrol / 3-Methoxy-4',5-dihydroxy-trans-stilbene
- Dopamine / 3-Methoxytyramine
- Dihydro-O-methylsterigmatocystin / Dihydrosterigmatocystin
- Gossypetin / Corniculatusin
- N-Benzoyl-4-hydroxyanthranilate / N-Benzoyl-4-methoxyanthranilate
- Chrysosplenol D / Tomentin
- DIMBOA-glucoside / TRIBOA-glucoside
- (R)-Reticuline / (-)-Laudanidine
- (R)-Reticuline / Laudanine
- 12-Hydroxydihydrochelirubine / Dihydromacarpine
- Dihydrochelirubine / 10-Hydroxydihydrosanguinarine
- 3-Hexaprenyl-4,5-dihydroxybenzoate / 3-Hexaprenyl-4-hydroxy-5-methoxybenzoate
- 6-O-Methylnorlaudanosoline / Nororientaline
- 6-O-Methylnorlaudanosoline / Tetrahydropapaveroline
- 2-Hydroxyestrone / 2-Methoxyestrone
- 2-Hydroxyestradiol / 2-Methoxy-17beta-estradiol
- 3,4-Dihydroxyphenylethyleneglycol / 3-Methoxy-4-hydroxyphenylethyleneglycol
- 3,4-Dihydroxymandelate / 3-Methoxy-4-hydroxymandelate
- Sinapoyl aldehyde / 5-Hydroxyconiferaldehyde
- 3-O-Methylgallate / Syringic acid
- Eriodictyol / Homoeriodictyol
- 5-Hydroxyindoleacetate / 5-Methoxyindoleacetate
- 2-Hexaprenyl-6-hydroxyphenol / 2-Hexaprenyl-6-methoxyphenol
- 2-Octaprenyl-6-hydroxyphenol / 2-Octaprenyl-6-methoxyphenol
- 3-Methoxyapigenin / Kaempferol
- Kaempferol / Kaempferide
- (S)-Norcoclaurine / (S)-Coclaurine
- Thebaine / Oripavine
- (R,S)-Norcoclaurine / (R,S)-Coclaurine
- (S)-6-O-Methylnorlaudanosoline / (S)-Nororientaline
- (S)-6-O-Methylnorlaudanosoline / (S)-Norreticuline
- (S)-Norreticuline / (S)-Norlaudanine
- Mescaline / 3,5-Dimethoxy-4-hydroxyphenethylamine
- Genistein / Prunetin
- N-Acetyl-O-demethylpuromycin / N-Acetylpuromycin
- 2,4,6-Trichlorophenol / 2,4.6-Trichloroanisole
- Deacetylisoipecoside / 6-O-Methyldeacetylisoipecoside
- 4-Hydroxyglucobrassicin / 4-Methoxyglucobrassicin
- Cyanidin 3-O-glucoside / Peonidin 3-O-glucoside
- Isoliquiritigenin / 2'-O-Methylisoliquiritigenin
- Brucine / 11-Demethylbrucine
- Alangiside / Demethylalangiside
- Cephaeline / Emetine
- Cephaeline / 7'-O-Demethylcephaeline
- alpha-Narcotine / Narcotoline
- Pinocembrin / Pinostrobin
- Myricetin / Laricitrin
- Tricetin / 3'-O-Methyltricetin
- Tricin / 3'-O-Methyltricetin
- Tricin / 3',4',5'-O-Trimethyltricetin
- Daidzein / Isoformononetin
- Pterostilbene / 3-Methoxy-4',5-dihydroxy-trans-stilbene
- Anethole / Isochavicol
- Estragole / Chavicol
- Eugenol / Methyleugenol
- [6]-Gingerol / 1-(3,4-Dihydroxyphenyl)-5-hydroxy-3-decanone
- Isoeugenol / Methylisoeugenol
- Pisatin / (+)-6a-Hydroxymaackiain
- Dihydroanhydropodorhizol / (-)-5'-Demethylyatein
- 1-Phenanthrol / 1-Methoxyphenanthrene
- 3,4-Dihydro-7-methoxy-2-methylene-3-oxo-2H-1,4-benzoxazine-5-carboxylic acid / 3,4-Dihydro-7-hydroxy-2-methylene-3-oxo-2H-1,4-benzoxazine-5-carboxylate
- Syringetin / Laricitrin
- 16-Hydroxytabersonine / 16-Methoxytabersonine
- Demethylisoalangiside / Isoalangiside
- Delphinidin 3-O-glucoside / Petunidin 3-O-glucoside
- Tetracenomycin D3 / Tetracenomycin B3
- Tetracenomycin B3 / Tetracenomycin E
- Tetrangulol / 8-O-Methyltetrangulol
- 19-Hydroxytetrangulol / 19-Hydroxy-8-O-methyltetrangulol
- 13-Deoxycarminomycin / 13-Deoxydaunorubicin
- Vitexin 2''-O-beta-L-rhamnoside / Isoswertisin 2''-rhamnoside
- 4',6,7-Trihydroxyisoflavone / Glycitein
- 1-Hydroxypyrene / 1-Methoxypyrene
- Eriodictyol chalcone / Homoeriodictyol chalcone
- 2,7,4'-Trihydroxyisoflavanone / 2,7-Dihydroxy-4'-methoxyisoflavanone
- Catechol / Guaiacol
- 7-Hydroxyisoflavone / 7-Methoxyisoflavone
- 1,2-Anthracenediol / 1-Methoxy-2-hydroxyanthracene
- Cyanidin-3-(p-coumaroyl)-rutinoside-5-glucoside / Peonidin-3-(p-coumaroyl)-rutinoside-5-glucoside
- Delphinidin-3-(p-coumaroyl)-rutinoside-5-glucoside / Petunidin-3-(p-coumaroyl)-rutinoside-5-glucoside
- Petunidin-3-(p-coumaroyl)-rutinoside-5-glucoside / Malvidin-3-(p-coumaroyl)-rutinoside-5-glucoside
- Desmethylxanthohumol / Xanthohumol
- Xanthohumol / 4'-O-Methylxanthohumol
- Xanthohumol / 4-O-Methylxanthohumol
- Norbelladine / 4'-O-Methylnorbelladine
- Anhalonidine / Anhalonine
- Isoandrocymbine / O-Methylandrocymbine
- Floramultine / Kreysigine
- 2-Polyprenyl-6-hydroxyphenol / 2-Polyprenyl-6-methoxyphenol
- 3,4-Dihydroxy-5-polyprenylbenzoate / 3-Methoxy-4-hydroxy-5-polyprenylbenzoate
- 1-(3,4-Dihydroxyphenyl)-1-decene-3,5-dione / 1-Dehydro-[6]-gingerdione
- N1,N5,N10-Tri(hydroxyferuloyl) spermidine / N1,N5-Di(hydroxyferuloyl)-N10-sinapoyl spermidine
- 1,6-Dimethoxypyrene / 1-Hydroxy-6-methoxypyrene
- 5,5'-Dehydrodivanillate / 2,2',3-Trihydroxy-3'-methoxy-5,5'-dicarboxybiphenyl
- 4'-Methoxyflavanone / 4'-Hydroxyflavanone
- 19-Chloroproansamitocin / 20-O-Methyl-19-chloroproansamitocin
- Dihydrodemethylsterigmatocystin / Dihydrosterigmatocystin
- 6-Hydroxytryprostatin B / Tryprostatin A
- 3-Hydroxy-5-methyl-1-naphthoate / 3-Methoxy-5-methyl-1-naphthoate
- 2-Hydroxy-7-methoxy-5-methyl-1-naphthoate / 2,7-Dihydroxy-5-methyl-1-naphthoate
- 3'-Hydroxyflavone / 3'-Methoxyflavone
- Bursehernin / Pluviatolide
- Orsellinate-[acp] / 2-Methoxyorsellinate-[acp]
- 3-Hydroxy-5-iodo-2-methoxyorsellinate-[acp] / 5-Iodo-2,3-dimethoxyorsellinate-[acp]
- 4-Hydroxy-2,2'-bipyrrole-5-carbaldehyde / 4-Methoxy-2,2'-bipyrrole-5-carbaldehyde
- 4'-O-Desmethyl-3-O-acetylpapaveroxine / 3-O-Acetylpapaveroxine
- (S)-Norlaudanine / (S)-Tetrahydropapaverine
- 5-Hydroxybenzimidazole / 5-Methoxybenzimidazole
- Luteothin / Demethylluteothin
- 10-Hydroxystrychnine / beta-Colubrine
- 3-Methoxy-4,5-dihydroxyphenethylamine / 3,5-Dimethoxy-4-hydroxyphenethylamine
- 3-Methoxy-4,5-dihydroxyphenethylamine / 3,4-Dimethoxy-5-hydroxyphenethylamine

Reactions
- 4-Hydroxyglucobrassicin + S-Adenosyl-L-methionine <=> 4-Methoxyglucobrassicin + S-Adenosyl-L-homocysteine (R13772)
- S-Adenosyl-L-methionine + Caffeate <=> S-Adenosyl-L-homocysteine + Ferulate (R03366)
- S-Adenosyl-L-methionine + Emodin <=> S-Adenosyl-L-homocysteine + Questin (R10472)
- S-Adenosyl-L-methionine + Kaempferol <=> S-Adenosyl-L-homocysteine + 3-Methoxyapigenin (R05035)
- 16-Hydroxytabersonine + S-Adenosyl-L-methionine <=> 16-Methoxytabersonine + S-Adenosyl-L-homocysteine + H+ (R05885)
- 3,4-Dihydroxy-5-polyprenylbenzoate + S-Adenosyl-L-methionine <=> 3-Methoxy-4-hydroxy-5-polyprenylbenzoate + S-Adenosyl-L-homocysteine (R08771)
- 3-O-Methylgallate + Tetrahydrofolate <=> Gallate + 5-Methyltetrahydrofolate (R09271)
- Syringic acid + Tetrahydrofolate <=> 3-O-Methylgallate + 5-Methyltetrahydrofolate (R09270)
- Thebaine + 2-Oxoglutarate + Oxygen <=> Oripavine + Formaldehyde + Succinate + CO2 (R05127)
- Vanillate + Tetrahydrofolate <=> 3,4-Dihydroxybenzoate + 5-Methyltetrahydrofolate (R10136)
- Deacetylisoipecoside + S-Adenosyl-L-methionine <=> 6-O-Methyldeacetylisoipecoside + S-Adenosyl-L-homocysteine (R11681)
- S-Adenosyl-L-methionine + Dihydrodemethylsterigmatocystin <=> S-Adenosyl-L-homocysteine + Dihydrosterigmatocystin (R10403)
- 7'-O-Demethylcephaeline + S-Adenosyl-L-methionine <=> Cephaeline + S-Adenosyl-L-homocysteine (R11685)
- S-Adenosyl-L-methionine + Tricetin <=> S-Adenosyl-L-homocysteine + 3'-O-Methyltricetin (R09612)
- S-Adenosyl-L-methionine + Catechol <=> S-Adenosyl-L-homocysteine + Guaiacol (R07330)
- S-Adenosyl-L-methionine + 3-Methoxy-4',5-dihydroxy-trans-stilbene <=> S-Adenosyl-L-homocysteine + Pterostilbene (R09871)
- 4-Hydroxy-2,2'-bipyrrole-5-carbaldehyde + S-Adenosyl-L-methionine <=> 4-Methoxy-2,2'-bipyrrole-5-carbaldehyde + S-Adenosyl-L-homocysteine (R11670)
- 19-Chloroproansamitocin <=> 20-O-Methyl-19-chloroproansamitocin (R09852)
- S-Adenosyl-L-methionine + L-Noradrenaline <=> S-Adenosyl-L-homocysteine + L-Normetanephrine (R02534)
- 1-(3,4-Dihydroxyphenyl)-5-hydroxy-3-decanone + S-Adenosyl-L-methionine <=> [6]-Gingerol + S-Adenosyl-L-homocysteine (R08804)
- 2-Hydroxyestradiol + S-Adenosyl-L-methionine <=> 2-Methoxy-17beta-estradiol + S-Adenosyl-L-homocysteine (R04764)
- Isochavicol + S-Adenosyl-L-methionine <=> Anethole + S-Adenosyl-L-homocysteine (R10252)
- Tetracenomycin D3 <=> Tetracenomycin B3 (R06701)
- S-Adenosyl-L-methionine + O-Demethylpuromycin <=> S-Adenosyl-L-homocysteine + Puromycin (R03633)
- S-Adenosyl-L-methionine + Isoorientin <=> S-Adenosyl-L-homocysteine + Isoscoparine (R03731)
- S-Adenosyl-L-methionine + TRIBOA-glucoside <=> S-Adenosyl-L-homocysteine + DIMBOA-glucoside (R08973)
- Morphine + [Oxidized NADPH---hemoprotein reductase] + Formaldehyde + H2O <=> Codeine + [Reduced NADPH---hemoprotein reductase] + Oxygen (R03697)
- S-Adenosyl-L-methionine + Dopamine <=> S-Adenosyl-L-homocysteine + 3-Methoxytyramine (R04301)
- 5-Hydroxyconiferyl alcohol + S-Adenosyl-L-methionine <=> Sinapyl alcohol + S-Adenosyl-L-homocysteine (R06577)
- 1-(3,4-Dihydroxyphenyl)-1-decene-3,5-dione + S-Adenosyl-L-methionine <=> 1-Dehydro-[6]-gingerdione + S-Adenosyl-L-homocysteine (R08803)
- Carminomycin + S-Adenosyl-L-methionine <=> Daunorubicin + S-Adenosyl-L-homocysteine (R06693)
- S-Adenosyl-L-methionine + Columbamine <=> S-Adenosyl-L-homocysteine + Palmatine (R03721)
- Vanillate + Cob(I)alamin <=> 3,4-Dihydroxybenzoate + Methylcobalamin (R07668)
- S-Adenosyl-L-methionine + N-Acetylserotonin <=> S-Adenosyl-L-homocysteine + Melatonin (R03130)
- Laricitrin + S-Adenosyl-L-methionine <=> Syringetin + S-Adenosyl-L-homocysteine (R06816)
- S-Adenosyl-L-methionine + 3,4-Dihydroxyphenylethyleneglycol <=> S-Adenosyl-L-homocysteine + 3-Methoxy-4-hydroxyphenylethyleneglycol (R04881)
- S-Adenosyl-L-methionine + 6-Hydroxytryprostatin B <=> S-Adenosyl-L-homocysteine + Tryprostatin A (R10588)
- S-Adenosyl-L-methionine + 3,4-Dihydroxymandelate <=> S-Adenosyl-L-homocysteine + 3-Methoxy-4-hydroxymandelate (R04887)
- 2-Hydroxyestrone + S-Adenosyl-L-methionine <=> 2-Methoxyestrone + S-Adenosyl-L-homocysteine (R04762)
- Chavicol + S-Adenosyl-L-methionine <=> Estragole + S-Adenosyl-L-homocysteine (R10251)
- S-Adenosyl-L-methionine + 11-O-Demethyl-17-O-deacetylvindoline <=> S-Adenosyl-L-homocysteine + Deacetylvindoline (R03229)
- Delphinidin 3-O-glucoside <=> Petunidin 3-O-glucoside (R06549)
- Demethylisoalangiside <=> Isoalangiside (R05890)
- S-Adenosyl-L-methionine + 3-Hexaprenyl-4,5-dihydroxybenzoate <=> S-Adenosyl-L-homocysteine + 3-Hexaprenyl-4-hydroxy-5-methoxybenzoate + H+ (R04711)
- S-Adenosyl-L-methionine + Luteolin <=> S-Adenosyl-L-homocysteine + Chrysoeriol (R03587)
- Floramultine + S-Adenosyl-L-methionine <=> Kreysigine + S-Adenosyl-L-homocysteine (R08455)
- 2-Octaprenyl-6-hydroxyphenol + S-Adenosyl-L-methionine <=> 2-Octaprenyl-6-methoxyphenol + S-Adenosyl-L-homocysteine (R04988)
- Daidzein + S-Adenosyl-L-methionine <=> Isoformononetin + S-Adenosyl-L-homocysteine (R07724)
- Codeine + 2-Oxoglutarate + Oxygen <=> Morphine + Formaldehyde + Succinate + CO2 (R09402)
- S-Adenosyl-L-methionine + Isoeugenol <=> S-Adenosyl-L-homocysteine + Methylisoeugenol (R07240)
- Naringenin + S-Adenosyl-L-methionine <=> Isosakuranetin + S-Adenosyl-L-homocysteine (R12213)
- S-Adenosyl-L-methionine + 5-Hydroxyferulic acid <=> S-Adenosyl-L-homocysteine + Sinapate (R02379)
- Desmethylxanthohumol + S-Adenosyl-L-methionine <=> Xanthohumol + S-Adenosyl-L-homocysteine (R08004)
- S-Adenosyl-L-methionine + 5-Hydroxyindoleacetate <=> S-Adenosyl-L-homocysteine + 5-Methoxyindoleacetate (R04905)
- S-Adenosyl-L-methionine + (R,S)-Norcoclaurine <=> S-Adenosyl-L-homocysteine + (R,S)-Coclaurine (R05162)
- Eriodictyol <=> Homoeriodictyol (R08012)
- 5,5'-Dehydrodivanillate + Oxygen + NADPH + H+ <=> 2,2',3-Trihydroxy-3'-methoxy-5,5'-dicarboxybiphenyl + NADP+ + H2O + Formaldehyde (R09275)
- S-Adenosyl-L-methionine + Isocorypalmine <=> S-Adenosyl-L-homocysteine + Tetrahydropalmatine (R04077)
- Daidzein + S-Adenosyl-L-methionine <=> Formononetin + S-Adenosyl-L-homocysteine (R06564)
- S-Adenosyl-L-methionine + (S)-Scoulerine <=> S-Adenosyl-L-homocysteine + Isocorypalmine (R03835)
- 13-Deoxycarminomycin + S-Adenosyl-L-methionine <=> 13-Deoxydaunorubicin + S-Adenosyl-L-homocysteine (R06687)
- (R)-Reticuline + S-Adenosyl-L-methionine <=> Laudanine + S-Adenosyl-L-homocysteine (R08788)
- 5-Hydroxyconiferaldehyde + S-Adenosyl-L-methionine <=> Sinapoyl aldehyde + S-Adenosyl-L-homocysteine (R06576)
- S-Adenosyl-L-methionine + 3'-Hydroxy-N-methyl-(S)-coclaurine <=> S-Adenosyl-L-homocysteine + (S)-Reticuline + H+ (R03832)
- S-Adenosyl-L-methionine + Dihydrosterigmatocystin <=> S-Adenosyl-L-homocysteine + Dihydro-O-methylsterigmatocystin (R10307)
- Isoandrocymbine + S-Adenosyl-L-methionine <=> O-Methylandrocymbine + S-Adenosyl-L-homocysteine (R08449)
- Cephaeline + S-Adenosyl-L-methionine <=> Emetine + S-Adenosyl-L-homocysteine (R11686)
- S-Adenosyl-L-methionine + (S)-Norlaudanosoline <=> S-Adenosyl-L-homocysteine + (S)-6-O-Methylnorlaudanosoline (R05214)
- S-Adenosyl-L-methionine + 3-Demethylubiquinol <=> S-Adenosyl-L-homocysteine + Ubiquinol (R12657)
- 10-Hydroxystrychnine + S-Adenosyl-L-methionine <=> beta-Colubrine + S-Adenosyl-L-homocysteine (R13339)
- S-Adenosyl-L-methionine + Catechol <=> S-Adenosyl-L-homocysteine + o-Methoxyphenol (R00827)
- S-Adenosyl-L-methionine + Resveratrol <=> S-Adenosyl-L-homocysteine + 3-Methoxy-4',5-dihydroxy-trans-stilbene (R09870)
- S-Adenosyl-L-methionine + Tricin <=> S-Adenosyl-L-homocysteine + 3',4',5'-O-Trimethyltricetin (R09678)
- Caffeyl alcohol + S-Adenosyl-L-methionine <=> Coniferyl alcohol + S-Adenosyl-L-homocysteine (R06575)
- Xanthurenic acid + S-Adenosyl-L-methionine <=> 8-Methoxykynurenate + S-Adenosyl-L-homocysteine (R03955)
- S-Adenosyl-L-methionine + (S)-Norcoclaurine <=> S-Adenosyl-L-homocysteine + (S)-Coclaurine (R05123)
- 4-Methoxybenzoate + Reduced acceptor + Oxygen <=> 4-Hydroxybenzoate + Formaldehyde + Acceptor + H2O (R01306)
- S-Adenosyl-L-methionine + Sterigmatocystin <=> S-Adenosyl-L-homocysteine + O-Methylsterigmatocystin (R03111)
- Norbelladine + S-Adenosyl-L-methionine <=> 4'-O-Methylnorbelladine + S-Adenosyl-L-homocysteine (R08437)
- 5-Hydroxyferuloyl-CoA + S-Adenosyl-L-methionine <=> Sinapoyl-CoA + S-Adenosyl-L-homocysteine (R06578)
- 1-Phenanthrol + CH3-R <=> 1-Methoxyphenanthrene + R (R05657)
- N1,N5,N10-Tri(hydroxyferuloyl) spermidine + S-Adenosyl-L-methionine <=> N1,N5-Di(hydroxyferuloyl)-N10-sinapoyl spermidine + S-Adenosyl-L-homocysteine (R08987)
- 11-Demethylbrucine <=> Brucine (R13341)
- S-Adenosyl-L-methionine + L-Adrenaline <=> S-Adenosyl-L-homocysteine + L-Metanephrine (R02920)
- S-Adenosyl-L-methionine + (S)-6-O-Methylnorlaudanosoline <=> S-Adenosyl-L-homocysteine + (S)-Nororientaline (R05213)
- Eriodictyol chalcone <=> Homoeriodictyol chalcone (R08031)
- S-Adenosyl-L-methionine + (S)-6-O-Methylnorlaudanosoline <=> S-Adenosyl-L-homocysteine + (S)-Norreticuline (R05212)
- S-Adenosyl-L-methionine + 3-O-Methylquercetin <=> S-Adenosyl-L-homocysteine + 3,7-Di-O-methylquercetin (R05323)
- 2,4-Dinitroanisole + H2O <=> Methanol + 2,4-Dinitrophenol (R11189)
- 3,4-Dihydro-7-hydroxy-2-methylene-3-oxo-2H-1,4-benzoxazine-5-carboxylate <=> 3,4-Dihydro-7-methoxy-2-methylene-3-oxo-2H-1,4-benzoxazine-5-carboxylic acid (R11364)
- Cyanidin-3-(p-coumaroyl)-rutinoside-5-glucoside <=> Peonidin-3-(p-coumaroyl)-rutinoside-5-glucoside (R07901)
- Tetracenomycin B3 <=> Tetracenomycin E (R06702)
- Demethylalangiside <=> Alangiside (R05888)
- Tetrangulol <=> 8-O-Methyltetrangulol (R06651)
- 19-Hydroxytetrangulol <=> 19-Hydroxy-8-O-methyltetrangulol (R06654)
- Serotonin + 5-Methyltetrahydrofolate <=> 5-Methoxytryptamine + Tetrahydrofolate (R02912)
- o-Methoxyphenol + [Reduced NADPH---hemoprotein reductase] + Oxygen <=> Catechol + [Oxidized NADPH---hemoprotein reductase] + Formaldehyde + H2O (R12301)
- Vanillate + Oxygen + NADH + H+ <=> 3,4-Dihydroxybenzoate + NAD+ + H2O + Formaldehyde (R05274)
- Cyanidin 3-O-glucoside <=> Peonidin 3-O-glucoside (R06548)
- Gallate + Methanol <=> 3-O-Methylgallate + H2O (R03551)
- 1,2-Anthracenediol <=> 1-Methoxy-2-hydroxyanthracene (R07694)
- 2-Polyprenyl-6-hydroxyphenol + S-Adenosyl-L-methionine <=> 2-Polyprenyl-6-methoxyphenol + S-Adenosyl-L-homocysteine (R08769)
- Narcotoline + S-Adenosyl-L-methionine <=> alpha-Narcotine + S-Adenosyl-L-homocysteine (R12262)
- S-Adenosyl-L-methionine + 3-Hydroxy-5-iodo-2-methoxyorsellinate-[acp] <=> S-Adenosyl-L-homocysteine + 5-Iodo-2,3-dimethoxyorsellinate-[acp] (R11416)
- S-Adenosyl-L-methionine + 2,7-Dihydroxy-5-methyl-1-naphthoate <=> S-Adenosyl-L-homocysteine + 2-Hydroxy-7-methoxy-5-methyl-1-naphthoate (R10963)
- 4'-O-Desmethyl-3-O-acetylpapaveroxine + S-Adenosyl-L-methionine <=> 3-O-Acetylpapaveroxine + S-Adenosyl-L-homocysteine (R11692)
- S-Adenosyl-L-methionine + Orsellinate-[acp] <=> S-Adenosyl-L-homocysteine + 2-Methoxyorsellinate-[acp] (R11413)
- S-Adenosyl-L-methionine + Genistein <=> S-Adenosyl-L-homocysteine + Biochanin A (R02931)
- S-Adenosyl-L-methionine + Caffeoyl-CoA <=> S-Adenosyl-L-homocysteine + Feruloyl-CoA (R01942)
- S-Adenosyl-L-methionine + (-)-5'-Demethylyatein <=> S-Adenosyl-L-homocysteine + Dihydroanhydropodorhizol (R11545)
- N-Acetyl-O-demethylpuromycin + S-Adenosyl-L-methionine <=> N-Acetylpuromycin + S-Adenosyl-L-homocysteine (R05676)
- S-Adenosyl-L-methionine + 3,4-Dihydroxyphenylacetate <=> S-Adenosyl-L-homocysteine + Homovanillate (R03304)
- Genistein + S-Adenosyl-L-methionine <=> Prunetin + S-Adenosyl-L-homocysteine (R06794)
- S-Adenosyl-L-methionine + 3'-O-Methyltricetin <=> S-Adenosyl-L-homocysteine + Tricin (R09613)
- S-Adenosyl-L-methionine + Pluviatolide <=> S-Adenosyl-L-homocysteine + Bursehernin (R11230)
- Caffeic aldehyde + S-Adenosyl-L-methionine <=> Coniferyl aldehyde + S-Adenosyl-L-homocysteine (R06574)
- S-Adenosyl-L-methionine + 2,7,4'-Trihydroxyisoflavanone <=> S-Adenosyl-L-homocysteine + 2,7-Dihydroxy-4'-methoxyisoflavanone (R07722)
- S-Adenosyl-L-methionine + 3,7-Di-O-methylquercetin <=> S-Adenosyl-L-homocysteine + 3,7,4'-Tri-O-methylquercetin (R03456)
- S-Adenosyl-L-methionine + 5-Hydroxyxanthotoxin <=> S-Adenosyl-L-homocysteine + Isopimpinellin (R08538)
- S-Adenosyl-L-methionine + Quercetin <=> S-Adenosyl-L-homocysteine + 3-O-Methylquercetin (R02157)
- S-Adenosyl-L-methionine + 10-Hydroxydihydrosanguinarine <=> S-Adenosyl-L-homocysteine + Dihydrochelirubine + H+ (R04707)
- S-Adenosyl-L-methionine + 12-Hydroxydihydrochelirubine <=> S-Adenosyl-L-homocysteine + Dihydromacarpine + H+ (R04705)
- Vitexin 2''-O-beta-L-rhamnoside + S-Adenosyl-L-methionine <=> Isoswertisin 2''-rhamnoside + S-Adenosyl-L-homocysteine (R06824)
- (+)-6a-Hydroxymaackiain + S-Adenosyl-L-methionine <=> Pisatin + S-Adenosyl-L-homocysteine (R07750)
- S-Adenosyl-L-methionine + Bergaptol <=> S-Adenosyl-L-homocysteine + Bergapten (R02882)
- (S)-Reticuline + S-Adenosyl-L-methionine <=> Laudanine + S-Adenosyl-L-homocysteine (R08787)
- S-Adenosyl-L-methionine + Naringenin <=> S-Adenosyl-L-homocysteine + Sakuranetin (R09791)
- S-Adenosyl-L-methionine + 7-Hydroxyisoflavone <=> S-Adenosyl-L-homocysteine + 7-Methoxyisoflavone (R07375)
- S-Adenosyl-L-methionine + 4'-Hydroxyflavanone <=> S-Adenosyl-L-homocysteine + 4'-Methoxyflavanone (R09792)
- (S)-Norreticuline + S-Adenosyl-L-methionine <=> (S)-Norlaudanine + S-Adenosyl-L-homocysteine (R11731)
- Myricetin + S-Adenosyl-L-methionine <=> Laricitrin + S-Adenosyl-L-homocysteine (R06815)
- Eugenol + S-Adenosyl-L-methionine <=> Methyleugenol + S-Adenosyl-L-homocysteine (R10250)
- S-Adenosyl-L-methionine + 3'-Hydroxyflavone <=> S-Adenosyl-L-homocysteine + 3'-Methoxyflavone (R10824)
- S-Adenosyl-L-methionine + 4'-Hydroxyisoflavone <=> S-Adenosyl-L-homocysteine + 4'-Methoxyisoflavone (R07331)
- 3-Hydroxyanthranilate + S-Adenosyl-L-methionine <=> 3-Methoxyanthranilate + S-Adenosyl-L-homocysteine (R02671)
- S-Adenosyl-L-methionine + 5-Hydroxybenzimidazole <=> S-Adenosyl-L-homocysteine + 5-Methoxybenzimidazole (R12854)
- S-Adenosyl-L-methionine + Xanthotoxol <=> S-Adenosyl-L-homocysteine + Xanthotoxin (R02982)
- S-Adenosyl-L-methionine + N-Benzoyl-4-hydroxyanthranilate <=> S-Adenosyl-L-homocysteine + N-Benzoyl-4-methoxyanthranilate (R04421)
- S-Adenosyl-L-methionine + Apigenin <=> S-Adenosyl-L-homocysteine + Acacetin (R03571)
- Kaempferol + S-Adenosyl-L-methionine <=> Kaempferide + S-Adenosyl-L-homocysteine (R06807)
- S-Adenosyl-L-methionine + 3-Hydroxy-5-methyl-1-naphthoate <=> S-Adenosyl-L-homocysteine + 3-Methoxy-5-methyl-1-naphthoate (R10962)
- S-Adenosyl-L-methionine + Isoliquiritigenin <=> S-Adenosyl-L-homocysteine + 2'-O-Methylisoliquiritigenin (R07242)
- S-Adenosyl-L-methionine + Tetrahydropapaveroline <=> S-Adenosyl-L-homocysteine + 6-O-Methylnorlaudanosoline + H+ (R04715)
- S-Adenosyl-L-methionine + 2,4,6-Trichlorophenol <=> S-Adenosyl-L-homocysteine + 2,4.6-Trichloroanisole (R05754)
- S-Adenosyl-L-methionine + Demethylluteothin <=> S-Adenosyl-L-homocysteine + Luteothin (R12336)
- Anhalonidine + S-Adenosyl-L-methionine <=> Anhalonine + S-Adenosyl-L-homocysteine (R08446)
- S-Adenosyl-L-methionine + 2-Iodophenol <=> S-Adenosyl-L-homocysteine + 2-Iodophenol methyl ether (R03746)
- S-Adenosyl-L-methionine + 6-Hydroxymellein <=> S-Adenosyl-L-homocysteine + 6-Methoxymellein (R03934)
- S-Adenosyl-L-methionine + Gossypetin <=> S-Adenosyl-L-homocysteine + Corniculatusin (R04398)
- S-Adenosyl-L-methionine + Licodione <=> S-Adenosyl-L-homocysteine + 2'-O-Methyllicodione (R03623)
- (R)-Reticuline + S-Adenosyl-L-methionine <=> (-)-Laudanidine + S-Adenosyl-L-homocysteine (R10606)
- 2-Hexaprenyl-6-hydroxyphenol + S-Adenosyl-L-methionine <=> 2-Hexaprenyl-6-methoxyphenol + S-Adenosyl-L-homocysteine (R04981)
- S-Adenosyl-L-methionine + Phenol <=> S-Adenosyl-L-homocysteine + Anisole (R01239)
- (S)-Norlaudanine + S-Adenosyl-L-methionine <=> (S)-Tetrahydropapaverine + S-Adenosyl-L-homocysteine (R11740)
- 1-Hydroxypyrene + S-Adenosyl-L-methionine <=> 1-Methoxypyrene + S-Adenosyl-L-homocysteine (R09177)
- S-Adenosyl-L-methionine + 6-Demethylsterigmatocystin <=> S-Adenosyl-L-homocysteine + Sterigmatocystin (R03112)
- Delphinidin-3-(p-coumaroyl)-rutinoside-5-glucoside <=> Petunidin-3-(p-coumaroyl)-rutinoside-5-glucoside (R07905)
- Petunidin-3-(p-coumaroyl)-rutinoside-5-glucoside <=> Malvidin-3-(p-coumaroyl)-rutinoside-5-glucoside (R07906)
- 4',6,7-Trihydroxyisoflavone <=> Glycitein (R07717)
- S-Adenosyl-L-methionine + Xanthohumol <=> S-Adenosyl-L-homocysteine + 4-O-Methylxanthohumol (R12264)
- S-Adenosyl-L-methionine + Tomentin <=> S-Adenosyl-L-homocysteine + Chrysosplenol D + H+ (R04505)
- Pinocembrin <=> Pinostrobin (R08029)
- S-Adenosyl-L-methionine + 6-O-Methylnorlaudanosoline <=> S-Adenosyl-L-homocysteine + Nororientaline + H+ (R04714)
- (S)-Reticuline + S-Adenosyl-L-methionine <=> (S)-Laudanine + S-Adenosyl-L-homocysteine (R10605)
- 1-Hydroxy-6-methoxypyrene + CH3-R <=> 1,6-Dimethoxypyrene + R (R09180)

Pathways
- Ubiquinone and other terpenoid-quinone biosynthesis (rn00130)
- Steroid hormone biosynthesis (rn00140)
- Aflatoxin biosynthesis (rn00254)
- Prodigiosin biosynthesis (rn00333)
- Tyrosine metabolism (rn00350)
- Benzoate degradation (rn00362)
- Tryptophan metabolism (rn00380)
- Benzoxazinoid biosynthesis (rn00402)
- Staurosporine biosynthesis (rn00404)
- Polycyclic aromatic hydrocarbon degradation (rn00624)
- Aminobenzoate degradation (rn00627)
- Porphyrin metabolism (rn00860)
- Indole alkaloid biosynthesis (rn00901)
- Phenylpropanoid biosynthesis (rn00940)
- Flavonoid biosynthesis (rn00941)
- Anthocyanin biosynthesis (rn00942)
- Isoflavonoid biosynthesis (rn00943)
- Flavone and flavonol biosynthesis (rn00944)
- Stilbenoid, diarylheptanoid and gingerol biosynthesis (rn00945)
- Isoquinoline alkaloid biosynthesis (rn00950)
- Betalain biosynthesis (rn00965)
- Glucosinolate metabolism (rn00966)
- Drug metabolism - cytochrome P450 (rn00982)
- Biosynthesis of various alkaloids (rn00996)
- Biosynthesis of various antibiotics (rn00998)
- Biosynthesis of various plant secondary metabolites (rn00999)
- Biosynthesis of ansamycins (rn01051)
- Biosynthesis of type II polyketide products (rn01057)
- Biosynthesis of enediyne antibiotics (rn01059)
- Metabolic pathways (rn01100)
- Biosynthesis of secondary metabolites (rn01110)
- Microbial metabolism in diverse environments (rn01120)
- Degradation of aromatic compounds (rn01220)
- Biosynthesis of cofactors (rn01240)

Orthologs
- acetylserotonin O-methyltransferase [EC:2.1.1.4] (K00543)
- catechol O-methyltransferase [EC:2.1.1.6] (K00545)
- 2-polyprenyl-6-hydroxyphenyl methylase / 3-demethylubiquinone-9 3-methyltransferase [EC:2.1.1.222 2.1.1.64] (K00568)
- caffeoyl-CoA O-methyltransferase [EC:2.1.1.104] (K00588)
- polyprenyldihydroxybenzoate methyltransferase / 3-demethylubiquinol 3-O-methyltransferase [EC:2.1.1.114 2.1.1.64] (K00591)
- tRNA N(3)-methylcytidine methyltransferase METTL6 [EC:2.1.1.-] (K00599)
- vanillate monooxygenase [EC:1.14.13.82] (K03862)
- vanillate monooxygenase ferredoxin subunit (K03863)
- O-demethylpuromycin O-methyltransferase [EC:2.1.1.38] (K12635)
- caffeic acid 3-O-methyltransferase / acetylserotonin O-methyltransferase / flavone 3'-O-methyltransferase [EC:2.1.1.68 2.1.1.4 2.1.1.42] (K13066)
- putative caffeoyl-CoA 3-O-methyltransferase [EC:2.1.1.-] (K13067)
- 2,4,7-trihydroxy-1,4-benzoxazin-3-one-glucoside 7-O-methyltransferase [EC:2.1.1.241] (K13230)
- 2,7,4'-trihydroxyisoflavanone 4'-O-methyltransferase / isoflavone 4'-O-methyltransferase [EC:2.1.1.212 2.1.1.46] (K13259)
- isoflavone-7-O-methyltransferase [EC:2.1.1.150] (K13262)
- flavonoid O-methyltransferase [EC:2.1.1.267] (K13272)
- (RS)-norcoclaurine 6-O-methyltransferase [EC:2.1.1.128] (K13383)
- 3'-hydroxy-N-methyl-(S)-coclaurine 4'-O-methyltransferase [EC:2.1.1.116] (K13386)
- (R,S)-reticuline 7-O-methyltransferase [EC:2.1.1.291] (K13390)
- (S)-scoulerine 9-O-methyltransferase [EC:2.1.1.117] (K13397)
- columbamine O-methyltransferase [EC:2.1.1.118] (K13398)
- codeine 3-O-demethylase [EC:1.14.11.32] (K14975)
- 5,5'-dehydrodivanillate O-demethylase oxygenase subunit [EC:1.14.13.-] (K15060)
- syringate O-demethylase [EC:2.1.1.-] (K15064)
- vanillate/3-O-methylgallate O-demethylase [EC:2.1.1.341] (K15066)
- multifunctional cyclase / dehydratase / O-methyltransferase [EC:2.3.1.235] (K15886)
- carminomycin 4-O-methyltransferase [EC:2.1.1.292] (K15954)
- 8-O-methyltransferase (K15970)
- 20-O-methyltransferase (K16034)
- (iso)eugenol O-methyltransferase [EC:2.1.1.146] (K17057)
- eugenol/chavicol O-methyltransferase [EC:2.1.1.146] (K17058)
- trans-anol O-methyltransferase [EC:2.1.1.279] (K17059)
- demethylsterigmatocystin 6-O-methyltransferase [EC:2.1.1.109] (K17649)
- sterigmatocystin 8-O-methyltransferase [EC:2.1.1.110] (K17650)
- cytochrome P450 family 2 subfamily D6 [EC:1.14.14.1] (K17712)
- 6-hydroxytryprostatin B O-methyltransferase [EC:2.1.1.293] (K18280)
- 2,7-dihydroxy-5-methyl-1-naphthoate 7-O-methyltransferase [EC:2.1.1.303] (K20421)
- O-methyltransferase [EC:2.1.1.-] (K21178)
- (-)-pluviatolide 4-O-methyltransferase [EC:2.1.1.323] (K21203)
- 5'-demethylyatein 5'-O-methyltransferase [EC:2.1.1.330] (K21204)
- orsellinic acid C2-O-methyltransferase [EC:2.1.1.-] (K21255)
- orsellinic acid C3-O-methyltransferase [EC:2.1.1.-] (K21258)
- norbelladine O-methyltransferase [EC:2.1.1.336] (K21311)
- (+)-6a-hydroxymaackiain 3-O-methyltransferase [EC:2.1.1.270] (K21513)
- 5-hydroxyfuranocoumarin 5-O-methyltransferase [EC:2.1.1.69] (K21550)
- desmethylxanthohumol 6'-O-methyltransferase [EC:2.1.1.338] (K21581)
- xanthohumol 4'-O-methyltransferase [EC:2.1.1.339] (K21582)
- 4-hydroxy-2,2'-bipyrrole-5-carbaldehyde O-methyltransferase [EC:2.1.1.-] (K21786)
- tabersonine 16-O-methyltransferase [EC:2.1.1.94] (K21895)
- norreticuline-7-O-methyltransferase [EC:2.1.1.-] (K22088)
- 7'-O-demethylcephaeline/cephaeline O-methyltransferase [EC:2.1.1.395 2.1.1.396 2.1.1.-] (K22091)
- naringenin 7-O-methyltransferase [EC:2.1.1.232] (K22440)
- 4-methoxybenzoate monooxygenase (O-demethylating) [EC:1.14.99.15] (K22553)
- acetylserotonin O-methyltransferase, plant [EC:2.1.1.4] (K22588)
- hydroxy-3-indolylmethylglucosinolate O-methyltransferase [EC:2.1.1.-] (K22703)
- flavonoid 4'-O-methyltransferase [EC:2.1.1.231] (K23053)
- 3-O-acetyl-4'-O-demethylpapaveroxine 4'-O-methyltransferase subunit OMT2 [EC:2.1.1.352] (K23157)
- 3-O-acetyl-4'-O-demethylpapaveroxine 4'-O-methyltransferase subunit OMT3 (K23158)
- demethylluteothin O-methyltransferase [EC:2.1.1.353] (K23394)
- aromatic O-demethylase, cytochrome P450 subunit [EC:1.14.14.-] (K23526)
- aromatic O-demethylase, reductase subunit [EC:1.6.2.-] (K23527)
- 5,5'-dehydrodivanillate O-demethylase ferredoxin subunit (K24244)
- 5,5'-dehydrodivanillate O-demethylase ferredoxin reductase subunit [EC:1.18.1.-] (K24245)
- 5-hydroxybenzimidazole ribotide O-methyltransferase [EC:2.1.1.405] (K25497)
- methoxylated aromatic compound---corrinoid protein Co-methyltransferase [EC:2.1.1.382] (K25916)
- 4-hydroxy-2,2'-bipyrrole-5-carbaldehyde O-methyltransferase [EC:2.1.1.-] (K27675)
- hydroxystrychnine O-methyltransferase [EC:2.1.1.397] (K27787)
- acetylserotonin O-methyltransferase [EC:2.1.1.4] (K29202)
- dopamine/3-methoxy-4,5-dihydroxyphenethylamine O-methyltransferase [EC:2.1.1.-] (K29215)
- 3,5-dimethoxy-4-hydroxyphenethylamine/3-methoxy-4,5-dihydroxyphenethylamine 4-O-methyltransferase [EC:2.1.1.-] (K29216)
